A biochemical reaction

Equation:
Nucleotide + H2O <=> Nucleoside + Orthophosphate

Name of this reaction: Nucleotide phosphohydrolase
KEGG reaction R01572

Comment:
general reaction (see R03060 and R07297)

Cross-references:
RHEA: 22143
